N(delta)-hydroxy-N(omega)-methyl-L-arginine (cpd38398) in ModelSEED biochemistry

formula C7H17N4O3, charge 1; SMILES C[NH+]=C(N)N(O)CCC[C@H]([NH3+])C(=O)[O-]; InChIKey DFZYNUZCICQYAK-YFKPBYRVSA-O

Synonyms: Ndelta-hydroxy-Nomega-methyl-L-arginine

MetaCyc CPD-24770; ChEBI 143207

Formed in:
- NADH + O2 + H+ + Ngamma-Monomethyl-L-arginine => H2O + NAD + N(delta)-hydroxy-N(omega)-methyl-L-arginine (rxn56654)
Consumed in:
- NADH + O2 + N(delta)-hydroxy-N(omega)-methyl-L-arginine => H2O + NAD + N(delta)-hydroxy-N(omega)-hydroxy-N(omega)-methyl-L-arginine (rxn56655)